genistin gentiobioside biosynthesis (MetaCyc pathway; reactions matched in BKMS-react)

1. UDP-alpha-D-glucose + genistin = genistin 7-gentiobioside + UDP + H+
   enzyme:  (EC 2.4.1)
   note: natural substrates
   ids: MetaCyc RXN-13831
Gene names in square brackets are Swiss-Prot proteins with that EC number.